Candidate Homo sapiens genes, from OCR of the figure and alias matching: PRKAA1, PRKAA2, PRKAB1, PRKAB2, PRKAG1, PRKAG2, PRKAG3, GRIN1, GRIN2A, GRIN2B, GRIN2C, GRIN2D, GRIN3A, GRIN3B, PLXNA2, BDNF, BDNF-AS, FOXO3

Caption: Potential mechanisms underlying the actions of metformin in the brain. In neurons, metformin regulates autophagy by AMPK/mTORC1 signaling pathway to alleviate abnormal protein aggregation. In addition, metformin decreases oxidative stress by regulating mitochondrial homeostasis. In astrocytes, metformin suppresses neuroinflammation by inhibiting reactive astrocyte proliferation and proinflammatory factors. In synaptic transmission, metformin may regulate E/I balance by directly regulating the amount of presynaptic neurotransmitter release or altering the expression level of receptors on the postsynaptic membrane. Metformin significantly ameliorates synaptic morphological defects and enhances synaptic plasticity in a variety of pathological conditions. AMPK, 5’-AMP-activated protein kinase; mTORC1, mechanistic target of rapamycin complex 1; AMPAR, AMPA-type glutamate receptor; NMDAR, NMDA receptors; PSD-95, postsynaptic density protein 95; BDNF, brain-derived neurotrophic factor; FoxO3a, forkhead box O3a; GABA, gamma-aminobutyric acid; GABAAR, GABA type A receptor.
Paper: Actions of Metformin in the Brain: A New Perspective of Metformin Treatments in Related Neurological Disorders. Nuojin Li, et al. Int J Mol Sci. 2022 Aug;23(15):8281. PMC9368983, F2
Pathway figure: Actions of Metformin in the Brain: A New Perspective of Metformin Treatments in Related Neurological Disorders
